cyclopamine
organism not stated, Comparative Toxicogenomics Database, MeSH C000541

Cyclopamine results in decreased activity of protein:
- SHH (PMID 15042696)
- SMO (PMID 22552772)

Cyclopamine binds to protein:
- SMO (PMID 22552772)

Interactions in context:
- cyclopamine inhibits the reaction [SMO protein binds to ARRB2 protein] (PMID 22552772)
- cyclopamine inhibits the reaction [SMO protein results in increased expression of GLI1 mRNA] (PMID 22552772)
- cyclopamine inhibits the reaction [SHH protein results in increased expression of SMO mRNA] (PMID 22552772)
- cyclopamine results in decreased activity of and affects the folding of SMO protein (PMID 22265815)
- Piperonyl Butoxide inhibits the reaction [cyclopamine binds to SMO protein] (PMID 22552772)
